MNXR104699: Triacylglycerol acylhydrolase (18:1(9Z)/18:1(11Z)/18:3(5Z,9Z,12Z))

Reaction: 1,2-Diacyl-sn-glycerol (1-(9Z)-octadecenoyl,2-(11Z)-octadecenoyl, 18:1(9Z)/18:1(11Z)) + Pinolenic acid (18:3(5Z,9Z,12Z)) = Triacylglycerol (18:1(9Z)/18:1(11Z)/18:3(5Z,9Z,12Z)) + H2O
Not balanced or not checked.
Compounds:
- 1,2-Diacyl-sn-glycerol (1-(9Z)-octadecenoyl,2-(11Z)-octadecenoyl, 18:1(9Z)/18:1(11Z)) (MNXM145573; biggM:12dgr1819Z18111Z)
- Pinolenic acid (18:3(5Z,9Z,12Z)) (MNXM145797; biggM:pa)
- Triacylglycerol (18:1(9Z)/18:1(11Z)/18:3(5Z,9Z,12Z)) (MNXM146646; biggM:tag1819Z18111Z1835Z9Z12Z)
- H2O (WATER; mnx:WATER), H2O, charge 0, SMILES [H]O[H]

The same reaction in each source database:
- BiGG TAGAH1819Z18111Z1835Z9Z12Z (Triacylglycerol acylhydrolase (18:1(9Z)/18:1(11Z)/18:3(5Z,9Z,12Z))): H+ + 1,2-Diacyl-sn-glycerol (1-(9Z)-octadecenoyl,2-(11Z)-octadecenoyl, 18:1(9Z)/18:1(11Z)) + Pinolenic acid (18:3(5Z,9Z,12Z)) = H2O H2O + Triacylglycerol (18:1(9Z)/18:1(11Z)/18:3(5Z,9Z,12Z))
- ModelSEED rxn35127 (triacylglycerol acylhydrolase (18:1(9Z)/18:1(11Z)/18:3(5Z,9Z,12Z)); R_TAGAH1819Z18111Z1835Z9Z12Z): H2O + Triacylglycerol (18:1(9Z)/18:1(11Z)/18:3(5Z,9Z,12Z)) = H+ + 1,2-Diacyl-sn-glycerol (1-(9Z)-octadecenoyl,2-(11Z)-octadecenoyl, 18:1(9Z)/18:1(11Z)) + pinolenic acid (18:3(5Z,9Z,12Z))
